MerR family transcriptional regulator, multidrug-efflux activator
KEGG ortholog K21743
Symbol: mta

Functional classification:
- KEGG Orthology (KO) > Brite Hierarchies > Protein families: genetic information processing > Transcription factors
- Transcription factors > Prokaryotic type > Helix-turn-helix > MerR family

Genes in model organisms:
- Bacillus subtilis subsp. subtilis 168: mta

Cross-references:
- COG: COG0789

References:
- Miethke M et al. The major facilitator superfamily-type transporter YmfE and the multidrug-efflux activator Mta mediate bacillibactin secretion in Bacillus subtilis. J Bacteriol 190:5143-52 (2008) doi:10.1128/JB.00464-08
- Baranova NN et al. Mta, a global MerR-type regulator of the Bacillus subtilis multidrug-efflux transporters. Mol Microbiol 31:1549-59 (1999) doi:10.1046/j.1365-2958.1999.01301.x
